Disease: Brunet-Wagner neurodevelopmental syndrome
KEGG disease H02613
Category: Congenital malformation

Brunet-Wagner neurodevelopmental syndrome (BRUWAG) is a severe autosomal recessive disorder with infantile hypotonia, severe developmental delay, and microcephaly. It has been reported that bi-allelic RBL2-truncating variants cause this syndrome. RBL2 is the main RB family member that binds E2F4 and functions as a key regulator of cell division. RBL2 is also involved in neuronal differentiation and neural survival.

Genes:
  RBL2 (RB transcriptional corepressor like 2)

Pathways:
  Cell cycle (hsa04110)
  Cellular senescence (hsa04218)

Classification:
  Human diseases in ICD-11 classification > 20 Developmental anomalies > LD90  Conditions with disorders of intellectual development as a relevant clinical feature

Cross-references:
  ICD-11: LD90.Y
  OMIM: 619690

References:
  Brunet T et al. Biallelic loss-of-function variants in RBL2 in siblings with a neurodevelopmental disorder. Ann Clin Transl Neurol 7:390-396 (2020) doi:10.1002/acn3.50992
  Samra N et al. RBL2 bi-allelic truncating variants cause severe motor and cognitive impairment without evidence for abnormalities in DNA methylation or telomeric function. J Hum Genet 66:1101-1112 (2021) doi:10.1038/s10038-021-00931-z
